Complex: BAF complex
Species: Homo sapiens
Database: CORUM
Synonyms: SWI/SNF-A complex
Functions: DNA binding; chromosome; DNA topological change; positive regulation of DNA-templated transcription; chromosome organization
Purification: ion exchange chromatography
Reference: PMID 11780067

Subunits (9):
- SMARCB1 (SWI/SNF related BAF chromatin remodeling complex subunit B1): SWI/SNF-related matrix-associated actin-dependent regulator of chromatin subfamily B member 1
- SMARCC1 (SWI/SNF related BAF chromatin remodeling complex subunit C1): SWI/SNF complex subunit SMARCC1
- ARID1A (AT-rich interaction domain 1A): AT-rich interactive domain-containing protein 1A
- SMARCD1 (SWI/SNF related BAF chromatin remodeling complex subunit D1): SWI/SNF-related matrix-associated actin-dependent regulator of chromatin subfamily D member 1
- SMARCC2 (SWI/SNF related BAF chromatin remodeling complex subunit C2): SWI/SNF complex subunit SMARCC2
- SMARCD2 (SWI/SNF related BAF chromatin remodeling complex subunit D2): SWI/SNF-related matrix-associated actin-dependent regulator of chromatin subfamily D member 2
- ACTL6A (actin like 6A): Actin-like protein 6A
- SMARCE1 (SWI/SNF related BAF chromatin remodeling complex subunit E1): SWI/SNF-related matrix-associated actin-dependent regulator of chromatin subfamily E member 1
- SMARCA4 (SWI/SNF related BAF chromatin remodeling complex subunit ATPase 4): Transcription activator BRG1
